A human signalling or metabolic network element (an asterisk marks a variant)

## Definition
[IMP,GMP] -- NT >> (PNP,LACC1) -> [Hypoxanthine,Guanine] -- HPRT1 -> [IMP,GMP]

## Steps
(1) [IMP,GMP] is converted or moved to [Hypoxanthine,Guanine] by NT (NT5C1B-RDH14, NT5C2, NT5DC4, NT5C, NT5M, NT5C1A, NT5C1B, NT5E), then (PNP,LACC1).
(2) [Hypoxanthine,Guanine] is converted or moved to [IMP,GMP] by HPRT1.

## Metabolites
* IMP (C00130)
* GMP (C00144)
* Hypoxanthine (C00262)
* Guanine (C00242)
* IMP (C00130)
* GMP (C00144)

## Genes
* NT5C1B-RDH14; NT5C1B-RDH14 readthrough (GeneID 100526794)
* NT5C2; 5'-nucleotidase, cytosolic II (GeneID 22978)
* NT5DC4; 5'-nucleotidase domain containing 4 (GeneID 284958)
* NT5C; 5', 3'-nucleotidase, cytosolic (GeneID 30833)
* NT5M; 5',3'-nucleotidase, mitochondrial (GeneID 56953)
* NT5C1A; 5'-nucleotidase, cytosolic IA (GeneID 84618)
* NT5C1B; 5'-nucleotidase, cytosolic IB (GeneID 93034)
* NT5E; 5'-nucleotidase ecto (GeneID 4907)
* PNP; purine nucleoside phosphorylase (GeneID 4860)
* LACC1; laccase domain containing 1 (GeneID 144811)
* HPRT1; hypoxanthine phosphoribosyltransferase 1 (GeneID 3251)

Name of this network: Purine salvage pathway, hypoxanthine/guanine to IMP/GMP
KEGG network element N01421, Homo sapiens
Type: Reference

## Network maps
* Purine salvage pathway (nt06027)

## Pathways
* Purine metabolism (hsa00230)

## References
* Chandel NS. Nucleotide Metabolism. Cold Spring Harb Perspect Biol 13:a040592 (2021) doi:10.1101/cshperspect.a040592
